# Neuropeptide Y receptor type 5 (gene NPY5R, UniProt Q15761, HMDBP13638); also called NPY5-R, NPY-Y5 receptor, NPYY5-R, Y5 receptor

Organism: Homo sapiens
Specific function: Receptor for neuropeptide Y and peptide YY. The activity of this receptor is mediated by G proteins that inhibit adenylate cyclase activity. Seems to be associated with food intake. Could be involved in feeding disorders.
Domains: 7tm_1 (PF00001)

## Associated metabolites
Neuropeptide Y

## Pathways
Neuroactive ligand-receptor interaction (map04080)

## Gene Ontology
Biological process: negative regulation of acute inflammatory response to antigenic stimulus; positive regulation of ERK1 and ERK2 cascade; eating behavior; positive regulation of acute inflammatory response; negative regulation of glutamate secretion; G-protein coupled receptor signaling pathway; outflow tract morphogenesis; positive regulation of smooth muscle cell proliferation; negative regulation of synaptic transmission, GABAergic; generation of ovulation cycle rhythm; cardiac left ventricle morphogenesis; aging; synaptic transmission; negative regulation of apoptotic process
Cellular component: neuron projection; synapse; cytoplasm; integral to plasma membrane; membrane; plasma membrane
Molecular function: neuropeptide Y receptor activity; peptide YY receptor activity; pancreatic polypeptide receptor activity

## References
PMID 15815621, PMID 15489334, PMID 8824284, PMID 8700207, PMID 9169127